TNK2: pathway-derived functional interactions
Reactome functional interaction network. Organism: Homo sapiens.

TNK2 acts on [activation] BCAR1.
TNK2 is acted on by [expression control] ESR1.
TNK2 is functionally linked, without direction, to [same complex, shared input] ALKAL1, ALKAL2, CDC42, LTK.
TNK2 is functionally linked, without direction, to [same complex] GRB2.